Organism: Escherichia coli K-12 MG1655
EC: 2.7.7.65
Location: Cell inner membrane; Multi-pass membrane protein (Potential)
General function: Signal transduction mechanisms
Specific function: Involved in the regulation of cellulose production. Cyclic-di-GMP is a second messenger which controls cell surface- associated traits in bacteria

## Metabolites
Cyclic di-3',5'-guanylate; Guanosine triphosphate; Pyrophosphate

## References
PMID 9278503, PMID 20303158, PMID 16585767, PMID 16738553, PMID 9097040, PMID 19332833, PMID 17010156

Protein: Probable diguanylate cyclase YedQ (yedQ, b1956, UniProt P76330); also called DGC, Cellulose synthesis regulatory protein